Sphingomyelin (t18:0)
=====================

SwissLipids class SLM:000399808.
Abbreviation: SM(t18:0)
Synonyms: N-acyl-4-hydroxysphinganine-1-phosphocholine
Parent class: Sphingomyelin
Formula: C24H50N2O7PR
SMILES: CCCCCCCCCCCCCC[C@@H](O)[C@@H](O)[C@H](COP([O-])(=O)OCC[N+](C)(C)C)NC([*])=O
ChEBI: CHEBI:78651
Lipid structures in the class: 85